Serpinb1c (MGI:MGI:2445363)
Organism: Mus musculus
Type: Gene Ontology causal activity model

Annotated activities:
- Serpinb1c has not serine-type endopeptidase inhibitor activity [sequence alignment: PMID 12189154]